APA2 (SGD:S000002938)
Organism: Saccharomyces cerevisiae S288C
Type: Gene Ontology causal activity model

Annotated activities:
- APA2 has bis(5'-nucleosyl)-tetraphosphatase activity [genetic interaction: PMID 2174863]
- APA2 acts in nucleoside catabolic process [direct assay: PMID 2174863]
Other statements:
- APA2 (located in cytoplasm) [high throughput direct assay: PMID 14562095]
- APA2 (located in nucleus) [high throughput direct assay: PMID 14562095]
- bis(5'-nucleosyl)-tetraphosphatase activity